# KCNQ5
Organism: Homo sapiens
Protein name: Potassium voltage-gated channel subfamily KQT member 5

Ligands in cell-cell communication lists:
1. CALM1 (Calmodulin-1): listed by CellTalkDB, LIANA consensus, LRdb, OmniPath ligrecextra, iTALK; PMID 29429937, 12032157
2. CALM3 (Calmodulin-3): listed by CellTalkDB, LIANA consensus, LRdb, OmniPath ligrecextra, iTALK; PMID 29429937, 12032157
3. CALM2 (Calmodulin-2): listed by CellTalkDB, LRdb, OmniPath ligrecextra, iTALK; PMID 12032157
4. Calcium: listed by MetaLinksDB; metabolite activation; score 932